Data on one enzyme class from the literature (BRENDA) (part 2 of 3)

Letts, J.A.; Rose, N.L.; Fang, Y.R.; Barry, C.H.; Borisova, S.N.; Seto, N.O.; Palcic, M.M.; Evans, S.V. Differential recognition of the type I and II H antigen acceptors by the human ABO(H) blood group A and B glycosyltransferases (2006), J. Biol. Chem., 281, 3625-3632.
Organisms: Homo sapiens
Substrates and products: UDP-D-galactose + alpha-L-Fucp-(1,2)-beta-D-Galp-(1,3)-beta-DGlcNAcp-O(CH2)7CH3 -> UDP + alpha-L-Fuc-(1,2)-[alpha-D-Galp-(1,3)-]-beta-D-Galp-(1,3)-beta-DGlcNAcp-O(CH2)7CH3 (69% of the activity with alpha-L-Fucp-(1,2)-beta-D-Galp-O(CH2)7CH3); UDP-D-galactose + alpha-L-Fucp-(1,2)-beta-D-Galp-(1,4)-beta-D-GlcNAcp-O-(CH2)8CO2CH3 -> UDP + alpha-L-Fucp-(1,2)-[alpha-D-Galp-(1,3)-]-beta-D-Galp-(1,4)-beta-D-GlcNAcp-O-(CH2)8CO2CH3 (90% of the activity with alpha-L-Fucp-(1,2)-beta-D-Galp-O(CH2)7CH3); UDP-D-galactose + alpha-L-Fucp-(1,2)-beta-D-Galp-O(CH2)7CH3 -> UDP + alpha-L-Fuc-(1,2)-[alpha-D-Galp-(1,3)-]-beta-D-Galp-O(CH2)7CH3
KM: 0.022 mM for alpha-L-Fucp-(1,2)-beta-D-Galp-O(CH2)7CH3 (37°C, pH 7.0); 0.184 mM for alpha-L-Fucp-(1,2)-beta-D-Galp-(1,4)-beta-D-GlcNAcp-O-(CH2)8CO2CH3 (37°C, pH 7.0); 1.6 mM for alpha-L-Fucp-(1,2)-beta-D-Galp-(1,3)-beta-DGlcNAcp-O(CH2)7CH3 (37°C, pH 7.0)
kcat: 0.5 s-1 for alpha-L-Fucp-(1,2)-beta-D-Galp-(1,3)-beta-D-GlcNAcp-O(CH2)7CH3 (37°C, pH 7.0); 1.2 s-1 for alpha-L-Fucp-(1,2)-beta-D-Galp-(1,4)-beta-D-GlcNAcp-O(CH2)8CO2CH3 (37°C, pH 7.0); 3.5 s-1 for alpha-L-Fucp-(1,2)-beta-D-Galp-O(CH2)7CH3 (37°C, pH 7.0)
Crystal structure: enzyme soaked with acceptor analogs: galactose, lactose, N-acetyllactosamine, beta-D-Galp-O(CH2)8CO2CH3, alpha-L-Fucp-(1,2)-beta-D-Galp-O(CH2)7CH3, beta-D-Galp-(1,4)-beta-D-Glcp-OCH3, alpha-L-Fucp-(1,2)-beta-D-Galp-(1,3)-beta-D-GlcNAcp-O(CH2)7CH3, alpha-L-Fucp-(1,2)-beta-D-Galp-(1,4)-beta-D-GlcNAcp-O-(CH2)8CO2CH3

Persson, M.; Letts, J.A.; Hosseini-Maaf, B.; Borisova, S.N.; Palcic, M.M.; Evans, S.V.; Olsson, M.L. Structural effects of naturally occurring human blood group B galactosyltransferase mutations adjacent to the DXD motif (2007), J. Biol. Chem., 282, 9564-9570.
Organisms: Homo sapiens
Substrates and products: UDP-D-galactose + alpha-L-Fucp-(1,2)-beta-D-Galp-O(CH2)7CH3 -> UDP + alpha-L-Fuc-(1,2)-[alpha-D-Galp-(1,3)-]-beta-D-Galp-O(CH2)7CH3
Metals and ions: Mn2+ (the enzyme has a characteristic 211DVD213 motif that coordinates to a Mn2+ ion shown to be critical in donor binding and catalysis)
kcat: 0.00016 s-1 for UDP-N-acetylgalactosamine (mutant enzyme M214R); 0.0042 s-1 for UDP-galactose (mutant enzyme M214R); 0.37 s-1 for UDP-N-acetylgalactosamine (mutant enzyme M214V); 0.42 s-1 for UDP-N-acetylgalactosamine (wild-type enzyme); 1.3 s-1 for UDP-galactose (mutant enzyme M214V); 1.6 s-1 for UDP-N-acetylgalactosamine (mutant enzyme M214T); 5.1 s-1 for UDP-galactose (wild-type enzyme); 5.4 s-1 for UDP-galactose (mutant enzyme M214T)
Variants: M214R (mutation is adjacent to the 211DVD213 motif. 1200fold decrease in kcat compared with wild type enzyme. The crystal structure of M214R shows that DVD motif coordination to Mn2+ is disrupted by Arg214 causing displacement of the metal by a water molecule. Individuals with the M214R mutation show the Bel variant expressing very low levels of B antigens); M214T (mutation is adjacent to the 211DVD213 motif. The crystal structure of the M214T mutant shows no change in DVD motif coordination to Mn2+. Instead a critical residue, Met266, which is responsible for determining donor specificity, has adopted alternate conformations. The conformation with the highest occupancy opens up the active site to accommodate the larger A-specific donor, UDP-GalNAc, accounting for the dual specificity. Individuals with M214T mutation give rise to AweakB phenotype); M214V (mutation is adjacent to the 211DVD213 motif. Individuals with M214T mutation give rise to AweakB phenotype)

Nakahara, T.; Hindsgaul, O.; Palcic, M.M.; Nishimura, S. Computational design and experimental evaluation of glycosyltransferase mutants: engineering of a blood type B galactosyltransferase with enhanced glucosyltransferase activity (2006), Protein Eng. Des. Sel., 19, 571-578.
Organisms: Homo sapiens
Substrates and products: UDP-D-galactose + alpha-L-Fucp-(1,2)-beta-D-Galp-O(CH2)7CH3 -> UDP + alpha-L-Fuc-(1,2)-[alpha-D-Galp-(1,3)-]-beta-D-Galp-O(CH2)7CH3; UDP-glucose + Fucalpha1-2Galbeta-O(CH2)7CH3 -> ? (wild-type enzyme shows very low activity. Mutants, Ser185Asn and Ser185Cys, exhibit 4.3fold and 4.8fold elevation in kcat/Km for UDP-glucose relative to that of wild-type enzyme)
KM: 0.033 mM for UDP-galactose (37°C, pH 7.0, wild-type enzyme S185C); 0.053 mM for UDP-galactose (37°C, pH 7.0, wild-type enzyme); 0.12 mM for UDP-glucose (37°C, pH 7.0, wild-type enzyme S185N); 0.152 mM for UDP-glucose (37°C, pH 7.0, wild-type enzyme S185C); 0.166 mM for UDP-galactose (37°C, pH 7.0, wild-type enzyme S185N); 0.188 mM for UDP-glucose (37°C, pH 7.0, wild-type enzyme)
kcat: 0.00053 s-1 for UDP-glucose (37°C, pH 7.0, wild-type enzyme); 0.0014 s-1 for UDP-glucose (37°C, pH 7.0, wild-type enzyme S185N); 0.002 s-1 for UDP-glucose (37°C, pH 7.0, wild-type enzyme S185C); 0.092 s-1 for UDP-galactose (37°C, pH 7.0, wild-type enzyme S185C); 0.52 s-1 for UDP-galactose (37°C, pH 7.0, wild-type enzyme S185N); 5.2 s-1 for UDP-galactose (37°C, pH 7.0, wild-type enzyme)
Variants: S185C (mutant enzyme exhibits 4.8fold elevations in kcat/Km for UDP-glucose relative to that of wild-type enzyme); S185D (activity with UDP-galactose is 0.09% of wild-type activity); S185E (activity with UDP-galactose is 0.04% of wild-type activity); S185N (mutant enzyme exhibits 4.3fold elevations in kcat/Km for UDP-glucose relative to that of wild-type enzyme)

Letts, J.A.; Persson, M.; Schuman, B.; Borisova, S.N.; Palcic, M.M.; Evans, S.V. The effect of heavy atoms on the conformation of the active-site polypeptide loop in human ABO(H) blood-group glycosyltransferase B (2007), Acta Crystallogr. Sect. D, 63, 860-865.
Organisms: Homo sapiens
Metals and ions: Hg (structures of the mercury derivative of GTB and GTB C209A, mercury does not affect the conformation of active-site residues, the structure of GTB C209A demonstrates that the mercury coordinated by Cys209 is partially responsible for the disorder of the 16-amino-acid internal loop observed in the heavy-atom structure of GTB)
Localisation: cell surface
Source tissue: erythrocyte
Variants: C209A (site-directed mutagenesis, mutant structure determination)
Crystal structure: mutant GTB C209A is crystallized in both the presence and the absence of mercury, 0.01 ml drops containing 6-8 mg/ml GTB, 70 mM N-(2-acetamido)-2-iminodiacetic acid, pH 7.5, 50 mM sodium acetate, pH 4.6, 40 mM NaCl, 5-8 mM MnCl2, 2.5% v/v 2-methyl-2,4-pentanediol, 5% v/v glycerol, 2% w/v PEG 4000 and 0.3-0.5 mM 3-chloromercuri-2-methoxypropylurea is suspended over 1 ml reservoir solution containing 50 mM N-(2-acetamido)-2-iminodiacetic acid, pH 7.5, 10 mM, MnCl2, 100 mM ammonium sulfate, 5% v/v MPD, 10% v/v glycerol and 8-10% w/v PEG 4000. Growing crystals of native GTB in the absence of mercury using protein concentrations of 6-8 mg /ml are unsuccessful, therefore crystals of the C209A mutant are grown from protein concentrations of over 30 mg/ml with the lowest observed concentration that yielded diffraction-quality crystals being 15 mg/ml 5-8 ml drops containing 1% PEG 4000, 4.5% MPD, 0.1 M ammonium sulfate, 0.07 M NaCl, 0.05 M N-(2-acetamido)-2-iminodiacetic acid, pH 7.5, and 5 mM CoCl2 are stored at 4-6°C for 3-5 days over a reservoir of 2.7% PEG 4000, 7% MPD, 0.32 M ammonium sulfate, 0.25 M NaCl and 0.2 M N-(2-acetamido)-2-iminodiacetic acid. Both sets of crystals are washed with mother liquor containing 6-7% PEG 4000, 70 mM N-(2-acetamido)-2-iminodiacetic acid, pH 7.5, 30 mM sodium acetate, pH 4.6, 40 mM ammonium sulfate, 29-30% glycerol and 9-10 mM MnCl2 or 5 mM CoCl2 for the heavy-metal derivative or native protein, respectively. X-ray diffraction structure determination and analysis at 1.8-2.4 A resolution

Persson, M.; Palcic, M.M. A high-throughput pH indicator assay for screening glycosyltransferase saturation mutagenesis libraries (2008), Anal. Biochem., 378, 1-7.
Organisms: Homo sapiens
Natural substrates and products: UDP-galactose + alpha-L-fucosyl-(1,2)-D-galactosyl-R -> UDP + alpha-D-galactosyl-(1,3)-[alpha-L-fucosyl-(1,2)]-D-galactosyl-R
Substrates and products: development and evaluation of a general screening assay method for glycosyltransferase activities, overview; UDP-galactose + alpha-L-fucosyl-(1,2)-beta-D-galactosyl-O-(CH2)7CH3 -> UDP + alpha-D-galactosyl-(1,3)-[alpha-L-fucosyl-(1,2)]-beta-D-galactosyl-O-(CH2)7CH3 (i.e. alpha-L-Fucp-(1,2)-beta-DGalp-O-(CH2)7CH3); UDP-galactose + alpha-L-fucosyl-(1,2)-D-galactosyl-R -> UDP + alpha-D-galactosyl-(1,3)-[alpha-L-fucosyl-(1,2)]-D-galactosyl-R (importance of residue M214 for donor enzyme specificity); UDP-galactose + L-2'-L-fucosyllactose -> UDP + alpha-D-galactosyl-(1,3)-[alpha-L-fucosyl(1,2)]-D-galactosyl-D-glucose; UDP-N-acetylgalactosamine + L-2'-fucosyllactose -> UDP + alpha-D-galactosyl-(1,3)-[alpha-L-fucosyl-(1,2)]-D-galactosyl-D-glucose
Metals and ions: Mn2+
KM: kinetics
kcat: 0.37 s-1 for UDP-Gal (pH 7.0, 37°C, recombinant wild-type enzyme); 0.7 s-1 for UDP-Gal (pH 7.0, 37°C, recombinant mutant M214S); 0.74 s-1 for UDP-Gal (pH 7.0, 37°C, recombinant mutant M214G); 4 s-1 for UDP-GalNAc (pH 7.0, 37°C, recombinant mutant M214G); 5 s-1 for UDP-GalNAc (pH 7.0, 37°C, recombinant mutant M214S); 5.1 s-1 for UDP-GalNAc (pH 7.0, 37°C, recombinant wild-type enzyme)
Specific activity: 0.05 µmol/min/mg (wild-type enzyme, with cosubstrate UDP-GalNAc); 0.11 µmol/min/mg (mutant M214G, with cosubstrate UDP-GalNAc); 0.14 µmol/min/mg (mutant M214S, with cosubstrate UDP-GalNAc); 1.9 µmol/min/mg (mutant M214S, with cosubstrate UDP-Gal); 3.3 µmol/min/mg (wild-type enzyme, with cosubstrate UDP-Gal); 4.4 µmol/min/mg (mutant M214G, with cosubstrate UDP-Gal)
Localisation: cell surface
Source tissue: erythrocyte
Variants: M214G (saturation mutagenesis of GTB enzyme at M214 leads to a two-fold higher kcat for UDP-GalNAc and specific activity of the mutant compared to the wild-type GTB); M214S (saturation mutagenesis of GTB enzyme at M214 leads to a two-fold higher kcat for UDP-GalNAc and specific activity of the mutant compared to the wild-type GTB); screening of a saturation mutagenesis library for mutant determination with altered cosubstrate specificity
pH optimum: 7-7.3 (assay at)
Temperature optimum: 37 °C (assay at)

Alfaro, J.A.; Zheng, R.B.; Persson, M.; Letts, J.A.; Polakowski, R.; Bai, Y.; Borisova, S.N.; Seto, N.O.; Lowary, T.L.; Palcic, M.M.; Evans, S.V. ABO(H) blood group A and B glycosyltransferases recognize substrate via specific conformational changes (2008), J. Biol. Chem., 283, 10097-10108.
Organisms: Homo sapiens
Natural substrates and products: UDP-galactose + alpha-L-fucosyl-(1,2)-D-galactosyl-R -> UDP + alpha-D-galactosyl-(1,3)-[alpha-L-fucosyl(1,2)]-D-galactosyl-R
Substrates and products: UDP-galactose + alpha-L-fucosyl-(1,2)-D-galactosyl-R -> UDP + alpha-D-galactosyl-(1,3)-[alpha-L-fucosyl(1,2)]-D-galactosyl-R (substrate binding structure and residues involved, overview)
Metals and ions: Mn2+
Localisation: cell surface
Source tissue: erythrocyte
Variants: construction of GTA/GTB chimeric enzyme mutants GTB/G176R and GTB/G176R/G235S, structures of the mutants bound to a panel of donor and acceptor analogue substrates, showing open, semi-closed, and closed conformations as the enzymes go from the unliganded to the liganded states, overview; R188H (site-directed mutagenesis, the mutant shows affected substrate binding); R188K (site-directed mutagenesis, the mutant shows affected substrate binding); R188S (site-directed mutagenesis, the mutant shows affected substrate binding)
Subunits: high resolution structures for GTB and GTA/GTB chimeric enzyme mutants GTB/G176R and GTB/G176R/G235S bound to a panel of donor and acceptor analogue substrates, showing open, semi-closed, and closed conformations as the enzymes go from the unliganded to the liganded states, the active site in the unliganded or H antigen-bound enzymes is composed of two alpha-helices spanning Arg180-Met186 and Arg188-Asp194, respectively, loop ordering, overview
pH optimum: 7 (assay at)
Temperature optimum: 37 °C (assay at)
Crystal structure: wild-type enzyme and GTA/GTB chimeric enzyme mutants GTB/G176R and GTB/G176R/G235S bound to a panel of donor and acceptor analogue substrates, hanging drop vapour diffusion method, method variantions, overview, X-ray diffraction structure determination and analysis at 1.43-1.75 A resolution
Cloning: expression of wild-type and mutant enzymes in Escherichia coli
Purification: recombinant wild-type and mutant enzymes from Escherichia coli

Hosseini-Maaf, B.; Letts, J.A.; Persson, M.; Smart, E.; LePennec, P.; Hustinx, H.; Zhao, Z.; Palcic, M.M.; Evans, S.V.; Chester, M.A.; Olsson, M.L. Structural basis for red cell phenotypic changes in newly identified, naturally occurring subgroup mutants of the human blood group B glycosyltransferase (2007), Transfusion, 47, 864-875.
Organisms: Homo sapiens
Natural substrates and products: UDP-galactose + alpha-L-fucosyl-(1,2)-D-galactosyl-R -> UDP + alpha-D-galactosyl-(1,3)-[alpha-L-fucosyl-(1,2)]-D-galactosyl-R
KM: kinetics of wild-type and mutant enzymes; 0.027 mM for UDP-galactose (wild-type enzyme); 0.042 mM for UDP-galactose (mutant D262N); 0.052 mM for UDP-galactose (mutant F216I); 0.222 mM for UDP-galactose (mutant A268T)
kcat: 0.039 s-1 for UDP-galactose (mutant A268T); 2 s-1 for UDP-galactose (mutant F216I); 2.5 s-1 for UDP-galactose (mutant D262N); 5.1 s-1 for UDP-galactose (wild-type enzyme)
Localisation: cell surface
Source tissue: erythrocyte
Variants: A268T (naturally occuring mutant from individuals with weak B phenotype showing serologically weak B antigen on their red cells, overview); A268T (naturally occurring mutant from individuals with weak B phenotype showing serologically weak B antigen on their red cells, overview); D262N (naturally occuring mutant from individuals with weak B phenotype showing serologically weak B antigen on their red cells, overview); D262N (naturally occurring mutant from individuals with weak B phenotype showing serologically weak B antigen on their red cells, overview); F216I (naturally occuring mutant from individuals with weak B phenotype showing serologically weak B antigen on their red cells, overview); F216I (naturally occurring mutant from individuals with weak B phenotype showing serologically weak B antigen on their red cells, overview); I192T (naturally occuring mutant from individuals with weak B phenotype showing serologically weak B antigen on their red cells, overview); I192T (naturally occurring mutant from individuals with weak B phenotype showing serologically weak B antigen on their red cells, overview); M189V (naturally occuring mutant from individuals with weak B phenotype showing serologically weak B antigen on their red cells, overview); M189V (naturally occurring mutant from individuals with weak B phenotype showing serologically weak B antigen on their red cells, overview); identification of naturally occruing polymorphisms in the ABO gene, phenotypes, overview; identification of naturally occurring polymorphisms in the ABO gene, phenotypes, overview
Subunits: three-dimensional structure molecular modeling of wild-type and mutant enzymes
Crystal structure: wild-type and mutant enzymes, X-ray diffraction structure determination and analysis at 1.99 A resolution, modelling
Cloning: gene ABO, DNA and amino acid sequence determination and analysis of different allelic variants, blood group genotyping

Soya, N.; Shoemaker, G.K.; Palcic, M.M.; Klassen, J.S. Comparative study of substrate and product binding to the human ABO(H) blood group glycosyltransferases (2009), Glycobiology, 19, 1224-1234.
Organisms: Homo sapiens
Natural substrates and products: UDP-galactose + alpha-L-fucosyl-(1,2)-D-galactose -> UDP + alpha-D-galactosyl-(1,3)-[alpha-L-fucosyl(1,2)]-D-galactose; UDP-galactose + blood group antigen H -> UDP + alpha-D-galactosyl-blood group antigen H
Substrates and products: enzyme-substrate interaction analysis by electrospray ionization mass spectrometry, binding of substrate and product analogues, overview; UDP-galactose + alpha-L-fucosyl-(1,2)-D-galactose -> UDP + alpha-D-galactosyl-(1,3)-[alpha-L-fucosyl(1,2)]-D-galactose (i.e. H disaccharide; product: in the absence of UDP and Mn2+, GTB recognizes its trisaccharide product with a low affinity of about 1 mM, while the presence of UDP and Mn2+ precludes B-trisaccharide binding); UDP-galactose + blood group antigen H -> UDP + alpha-D-galactosyl-blood group antigen H (GTB catalyzes the transfer of galactose from UDP-Gal to the C3 position of the terminal galactose of H antigen acceptors)
Metals and ions: Mn2+ (required, in the absence of divalent metal ion, GTB does not exhibit any appreciable affinity for its native donor UDP-Gal)
KM: kinetic mechanism and thermodynamic analysis of GTB using electrospray ionization mass spectrometry, comparison to GTA, EC 2.4.1.40
Variants: construction of truncated GTB monomers composed of the full C-terminal and catalytic domain as well as a truncated N-terminal domain
Subunits: x * 34483, recombinant truncated enzyme mutant, mass spectrometry
Molecular weight: 34483 Da (x * 34483, recombinant truncated enzyme mutant, mass spectrometry)
Temperature optimum: 24 °C (assay at)
Cloning: overexpression of truncated GTB in Escherichia coli strain BL21

Sindhuwinata, N.; Munoz, E.; Munoz, F.J.; Palcic, M.M.; Peters, H.; Peters, T. Binding of an acceptor substrate analog enhances the enzymatic activity of human blood group B galactosyltransferase (2010), Glycobiology, 20, 718-723.
Organisms: Homo sapiens
Natural substrates and products: UDP-galactose + alpha-L-fucosyl-(1,2)-D-galactose -> UDP + alpha-D-galactosyl-(1,3)-[alpha-L-fucosyl(1,2)]-D-galactose (i.e. H disaccharide); UDP-galactose + blood group antigen -> UDP + alpha-D-galactosyl-blood group antigen (GTB catalyzes the transfer of galactose from UDP-Gal to the C3 position of the terminal galactose of H antigen acceptors)
Substrates and products: UDP-galactose + blood group antigen H -> UDP + alpha-D-galactosyl-blood group antigen H (GTB catalyzes the transfer of galactose from UDP-Gal to the C3 position of the terminal galactose of H antigen acceptors)
Metals and ions: Mg2+ (activates, GTB requires divalent metal ions for full activity); Mn2+ (activates 9fold at 24°C, GTB requires divalent metal ions for full activity)
Activators (+): alpha-L-Fuc-(1,2)-beta-D-3-deoxy-Gal-O-octyl (i.e. 3DD, an acceptor substrate analogue, accelerates enzymatic hydrolysis of UDP-Gal)
Function: physiological function (human blood group B galactosyltransferase responsible for the biosynthesis of human blood group antigens)
pH optimum: 6.5
Temperature optimum: 37 °C (assay at)
Cloning: overexpression in Escherichia coli strain BL21
Purification: recombinant enzyme from Escherichia coli by cation exchange chromatograophy, UDP-hexanolamine affinity chromatography, and dialysis

Seltsam, A.; Grueger, D.; Just, B.; Figueiredo, C.; Gupta, C.D.; Deluca, D.S.; Blasczyk, R. Aberrant intracellular trafficking of a variant B glycosyltransferase (2008), Transfusion, 48, 1898-1905.
Organisms: Homo sapiens
Natural substrates and products: the enzyme shows weakened activity with B antigen variants resulting from ABO polymophisms, phenotyping and genotyping of ABO antigens, overview
Variants: ABO glycosyltransferase polymorphisms leading to reduced activity and substrate recognition, phenotyping and genotyping, overview
Subunits: topology of ABO glycosyltransferase
Cloning: ABO glycosyltransferase polymorphisms, phenotyping and genotyping, overview

Yamamoto, F.; Yamamoto, M.; Blancher, A. Generation of histo-blood group B transferase by replacing the N-acetyl-D-galactosamine recognition domain of human A transferase with the galactose-recognition domain of evolutionarily related murine alpha1,3-galactosyltransferase (2009), Transfusion, 50, 622-630.
Organisms: Homo sapiens
Natural substrates and products: histo-blood group B transferase transfers alpha-D-galatose to the antigen,H, while the B type enzyme transfers N-acetylgalactosamine, overview; UDP-galactose + blood group antigen H -> UDP + alpha-D-galactosyl-blood group antigen H (the alpha1,3-galactosyl epitope is a major xenotransplant antigen)
Substrates and products: UDP-galactose + blood group antigen H -> UDP + alpha-D-galactosyl-blood group antigen H (alpha-L-fucosyl-(1,2)-D-galactosyl-antigen H; product: alpha-D-galactosyl-(1,3)-[alpha-L-fucosyl(1,2)]-D-galactosyl-antigen H)
Variants: generation of a structural chemira of histo-blood group B transferase, a B type transferase, by replacing the N-acetyl-D-galactosamine recognition domain of human type A transferase with the galactose-recognition domain of evolutionarily related murine alpha1,3-galactosyltransferase, leading to functional conversion from human A to B transferase activity, overview. When the glycine 268 of the A transferase is substituted by the alanine of the B transferase, the construct expresses an enzyme with weak B transferase activity, but when the alanine 268 of B transferase is substituted by the glycine of A transferase, the construct expresses an enzyme with strong A and B transferase activity
Cloning: expression of wild-type and chimeric mutant enzyme in HeLa cells

Johal, A.; Schuman, B.; Alfaro, J.; Borisova, S.; Seto, N.; Evans, S. Sequence-dependent effects of cryoprotectants on the active sites of the human ABO(H) blood group A and B glycosyltransferases (2012), Acta Crystallogr. Sect. D, 68, 268-276.
Organisms: Homo sapiens
Substrates and products: galactose is used as an acceptor analogue and UDP as a donor analogue in all soaking trials
Metals and ions: Mn2+ (cofactor)
Variants: chimeric GTA and GTB enzymes are generated (AABB, ABBA and ABBB)
Crystal structure: structures of GTA, GTB and several chimeras determined by single-crystal X-ray diffraction demonstrate a range of susceptibility to the choice of cryoprotectant, in which the mobile polypeptide loops can be induced by glycerol to form the ordered closed conformation associated with substrate recognition and by MPD (hexylene glycol, 2-methyl-2,4-pentanediol) to hinder binding of substrate in the active site owing to chelation of the Mn2+ cofactor and thereby adopt the disordered open state

Adlercreutz, D.; Weadge, J.T.; Petersen, B.O.; Duus, J.; Dovichi, N.J.; Palcic, M.M. Enzymatic synthesis of Gb3 and iGb3 ceramides (2010), Carbohydr. Res., 345, 1384-1388.
Organisms: Homo sapiens
Substrates and products: UDP-alpha-D-galactose + 8-methoxycarbonyloctyl beta-D-Galp-(1->4)-beta-D-Glcp -> ?; UDP-alpha-D-galactose + alpha-L-Fuc-(1->2)-beta-D-Gal-octyl -> ?; UDP-alpha-D-galactose + beta-D-galactosyl-(1->4)-beta-D-glucosyl-(1<->1)-ceramide -> UDP + alpha-D-galactosyl-(1->3)-beta-D-galactosyl-(1->4)-beta-D-glucosyl-(1<->1)-ceramide (GTB, the blood group B enzyme is able to catalyze the synthesis of iGb3 in vitro, however, the rate observed is too low in order to account for iGb3 synthesis in vivo)
pH optimum: 7 (assay at)
Temperature optimum: 37 °C (assay at)
Cloning: recombinantly expressed as a His-tagged fusion protein
Purification: using Ni-NTA chromatography

Schaefer, K.; Albers, J.; Sindhuwinata, N.; Peters, T.; Meyer, B. A new concept for glycosyltransferase inhibitors: nonionic mimics of the nucleotide donor of the human blood group B galactosyltransferase (2012), ChemBioChem, 13, 443-450.
Organisms: Homo sapiens
Substrates and products: UDP-alpha-D-galactose + alpha-L-Fuc-(1-2)-beta-D-Gal-octyl -> ?
Metals and ions: Mg2+ (activity depends on a bivalent cation); Mn2+ (activity depends on a bivalent cation)
Inhibitors (-): 9-(D-1-deoxy-arabinit-1-yl)-1,3,7-trihydropurine-2,6,8-trione; 9-D-ribityl-1,3,7-trihydropurine-2,6,8-trione
Ki: 0.361 mM for 9-D-ribityl-1,3,7-trihydropurine-2,6,8-trione (pH 7.0, 37°C); 0.571 mM for 9-(D-1-deoxy-arabinit-1-yl)-1,3,7-trihydropurine-2,6,8-trione (pH 7.0, 37°C)
IC50: 1.2 mM for 9-D-ribityl-1,3,7-trihydropurine-2,6,8-trione (pH 7.0, 37°C); 1.9 mM for 9-(D-1-deoxy-arabinit-1-yl)-1,3,7-trihydropurine-2,6,8-trione (pH 7.0, 37°C)

Rademacher, C.; Landstroem, J.; Sindhuwinata, N.; Palcic, M.M.; Widmalm, G.; Peters, T. NMR-based exploration of the acceptor binding site of human blood group B galactosyltransferase with molecular fragments (2010), Glycoconj. J., 27, 349-358.
Organisms: Homo sapiens
Substrates and products: UDP-alpha-D-galactose + alpha-L-Fuc-(1-2)-beta-D-Gal-octyl -> ?
Inhibitors (-): 1-(1-benzothiophen-3-yl)methanamine; 1-(2-chloro-6-fluorobenzyl)piperazine; 1-(3-methoxyphenyl)piperazine; 1-(3-phenyl-1,2,4-thiadiazol-5-yl)-1,4-diazepane; 1-(3-phenyl-1,2,4-thiadiazol-5-yl)piperazine; 1-methyl-1H-benzotriazole-5-carboxylic acid; 2,3-dimethylquinoxaline-6-carboxylic acid; 7-aminothieno[2,3-b]pyrazine-6-carboxylic acid; N-methyl-1-[3-(pyridin-3-yl)phenyl]methanamine; N-methyl-1-[3-(pyridin-4-yl)phenyl]methanamine
IC50: 0.79 mM for 1-(3-phenyl-1,2,4-thiadiazol-5-yl)piperazine (pH 6.7, 37°C); 0.97 mM for 7-aminothieno[2,3-b]pyrazine-6-carboxylic acid (pH 6.7, 37°C); 1.04 mM for 1-(3-phenyl-1,2,4-thiadiazol-5-yl)-1,4-diazepane (pH 6.7, 37°C); 1.28 mM for 1-(3-methoxyphenyl)piperazine (pH 6.7, 37°C); 1.56 mM for 2,3-dimethylquinoxaline-6-carboxylic acid (pH 6.7, 37°C); 1.61 mM for N-methyl-1-[3-(pyridin-4-yl)phenyl]methanamine (pH 6.7, 37°C); 2.11 mM for 1-(1-benzothiophen-3-yl)methanamine (pH 6.7, 37°C); 2.16 mM for 1-methyl-1H-benzotriazole-5-carboxylic acid (pH 6.7, 37°C); 2.61 mM for N-methyl-1-[3-(pyridin-3-yl)phenyl]methanamine (pH 6.7, 37°C); 2.72 mM for 1-(2-chloro-6-fluorobenzyl)piperazine (pH 6.7, 37°C)
pH optimum: 6.7 (assay at)
Temperature optimum: 37 °C (assay at)
Cloning: overexpressed in Escherichia coli BL21 cells
Purification: purified by successive ion exchange chromatography with SP sepharose FF and affinity chromatography with UDP-hexanolamine sepharose

Schuman, B.; Persson, M.; Landry, R.C.; Polakowski, R.; Weadge, J.T.; Seto, N.O.; Borisova, S.N.; Palcic, M.M.; Evans, S.V. Cysteine-to-serine mutants dramatically reorder the active site of human ABO(H) blood group B glycosyltransferase without affecting activity: structural insights into cooperative substrate binding (2010), J. Mol. Biol., 402, 399-411.
Organisms: Homo sapiens
Substrates and products: beta-D-galactosyl-(1->4)-beta-D-glucosyl-(1<->1)-ceramide + UDP-GalNAc -> ?; UDP-alpha-D-galactose + beta-D-galactosyl-(1->4)-beta-D-glucosyl-(1<->1)-ceramide -> UDP + alpha-D-galactosyl-(1->3)-beta-D-galactosyl-(1->4)-beta-D-glucosyl-(1<->1)-ceramide
KM: 0.023 mM for UDP-GalNAc (mutant C80S/C196S, pH 7.0, temperature not specified in the publication); 0.023 mM for UDP-alpha-D-galactose (mutant C80S/C196S, pH 7.0, temperature not specified in the publication); 0.032 mM for beta-D-galactosyl-(1->4)-beta-D-glucosyl-(1<->1)-ceramide (mutant C80S/C196S, pH 7.0, temperature not specified in the publication, donor UDP-alpha-D-galactose); 0.045 mM for UDP-GalNAc (deletion construct with amino acids 68-354, pH 7.0, temperature not specified in the publication); 0.045 mM for UDP-alpha-D-galactose (deletion construct with amino acids 68-354, pH 7.0, temperature not specified in the publication); 0.055 mM for beta-D-galactosyl-(1->4)-beta-D-glucosyl-(1<->1)-ceramide (deletion construct with amino acids 68-354, pH 7.0, temperature not specified in the publication, donor UDP-alpha-D-galactose); 0.2 mM for beta-D-galactosyl-(1->4)-beta-D-glucosyl-(1<->1)-ceramide (mutant C89S/C196S/C209S, pH 7.0, temperature not specified in the publication, donor UDP-GalNAc); 0.3 mM for beta-D-galactosyl-(1->4)-beta-D-glucosyl-(1<->1)-ceramide (deletion construct with amino acids 68-354, pH 7.0, temperature not specified in the publication, donor UDP-GalNAc); 0.3 mM for beta-D-galactosyl-(1->4)-beta-D-glucosyl-(1<->1)-ceramide (mutant C80S/C196S, pH 7.0, temperature not specified in the publication, donor UDP-GalNAc); 0.35 mM for beta-D-galactosyl-(1->4)-beta-D-glucosyl-(1<->1)-ceramide (mutant C89S/C196S/C209S, pH 7.0, temperature not specified in the publication, donor UDP-alpha-D-galactose); 0.78 mM for UDP-GalNAc (mutant C89S/C196S/C209S, pH 7.0, temperature not specified in the publication); 0.78 mM for UDP-alpha-D-galactose (mutant C89S/C196S/C209S, pH 7.0, temperature not specified in the publication)
kcat: 0.15 s-1 for beta-D-galactosyl-(1->4)-beta-D-glucosyl-(1<->1)-ceramide (mutant C89S/C196S/C209S, pH 7.0, temperature not specified in the publication, co-substrate: donor UDP-GalNAc); 0.41 s-1 for beta-D-galactosyl-(1->4)-beta-D-glucosyl-(1<->1)-ceramide (deletion construct with amino acids 68-354, pH 7.0, temperature not specified in the publication, co-substrate: donor UDP-GalNAc); 0.7 s-1 for beta-D-galactosyl-(1->4)-beta-D-glucosyl-(1<->1)-ceramide (mutant C80S/C196S, pH 7.0, temperature not specified in the publication, co-substrate: donor UDP-GalNAc); 5.6 s-1 for beta-D-galactosyl-(1->4)-beta-D-glucosyl-(1<->1)-ceramide (mutant C80S/C196S, pH 7.0, temperature not specified in the publication, co-substrate: donor UDP-alpha-D-galactose); 7.3 s-1 for beta-D-galactosyl-(1->4)-beta-D-glucosyl-(1<->1)-ceramide (deletion construct with amino acids 68-354, pH 7.0, temperature not specified in the publication, co-substrate: donor UDP-alpha-D-galactose); 8 s-1 for beta-D-galactosyl-(1->4)-beta-D-glucosyl-(1<->1)-ceramide (mutant C89S/C196S/C209S, pH 7.0, temperature not specified in the publication, co-substrate: donor UDP-alpha-D-galactose)
Variants: C80S/C196S (both the double and triple mutants show differing levels of disorder depending on their liganded state, with the level of disorder increasing when substrates are bound.The double mutant shows disorder over residues 177-180 in the unliganded and H-antigen bound forms, with disorder increasing to residues 176-185 for the UDP-, UDP + H-, and UDP-alpha-D-galactose + 3-deoxy-Gal inactive acceptor analog-bound structures. The double mutant has a reduction in Km for both donor and acceptor substrates. Mutation shows little effect over kcat); C80S/C196S/C209S (both the double and triple mutants show differing levels of disorder depending on their liganded state, with the level of disorder increasing when substrates are bound.The unliganded triple mutant shows a nearly complete internal loop, with residues 176-181 disordered for the H-antigen-bound structure and 177-179 disordered for the UDP-bound structure. The UDP + H- and UDPGal + 3-deoxy-Gal inactive acceptor analog-bound structures of the triple mutant show an internal loop completely disordered over residues 176-184. The triple Cys-to-Ser mutant has an acceptor Km elevated approximately 5times over wild type, while the donor Km has doubled. Mutation shows little effect over kcat); DELTA68-354 (construct in which the N-terminal transmembrane domain is deleted. Deletion results in a more crystallizable protein)
pH optimum: 7 (assay at)
Cloning: expressed in Escherichia coli

Enzyme: EC 2.4.1.37: fucosylgalactoside 3-alpha-galactosyltransferase.
Letts 2006, Protein: ABO (P16442)
Letts 2006, Names used: glycosyltransferases B; GTB
Persson 2007, Protein: ABO (P16442) (recombinantly expressed in Escherichia coli)
Nakahara 2006, Protein: ABO (P16442)
Letts 2007, Protein: ABO (P16442)
Letts 2007, Names used: ABO(H) blood-group glycosyltransferase B; alpha(1-3)galactosyltransferase; GTB
Persson 2008, Names used: blood group alpha-(1-3)-galactosyltransferase; GTB
Alfaro 2008, Protein: ABO (P16442)
Alfaro 2008, Names used: ABO(H) blood group B glycosyltransferase; alpha-(1-3)-galactosyltransferase; GTB
Hosseini-Maaf 2007, Protein: A5X6H3, A5X6H4, A5X6H5, A5X6H7, A5X6H8, Q6L638 (A5X6H3: fragment; ABO gene; A5X6H4: fragment; ABO gene; A5X6H5: fragment; ABO gene; A5X6H7: fragment; ABO gene; A5X6H8: fragment; ABO gene; Q6L638: fragment; ABO gene)
Hosseini-Maaf 2007, Names used: blood group B glycosyltransferase
Soya 2009, Names used: alpha-(1,3)-galactosyltransferase; GTB
Sindhuwinata 2010, Names used: blood group B galactosyltransferase; GTB
Seltsam 2008, Protein: ABO (P16442)
Seltsam 2008, Names used: B glycosyltransferase; the enzyme belongs to the ABO glycosyltransferases
Yamamoto 2009, Names used: B transferase; histo-blood group B transferase
Johal 2012, Names used: blood group B glycosyltransferase; GTB
Adlercreutz 2010, Names used: blood group B galactosyltransferase; GTB
Schaefer 2012, Names used: GTB
Rademacher 2010, Names used: blood group B galactosyltransferase; GTB
Schuman 2010, Names used: blood group B glycosyltransferase GTB